Q91YU7
Organism: Mus musculus

Receptors in cell-cell communication lists:
1. A0A0R4J097: listed by OmniPath ligrecextra; stimulation; PMID 11382746, 19842711
2. A0A338P795: listed by OmniPath ligrecextra; PMID 32196115
3. Acvrl1 (Activin receptor type-1-like): listed by OmniPath ligrecextra; PMID 10187774, 11850637
4. Eng (Endoglin): listed by OmniPath ligrecextra; PMID 9872992
5. Itgb1 (Integrin beta-1): listed by OmniPath ligrecextra; PMID 32196115, 12415008
6. Itgb3 (Integrin beta-3): listed by OmniPath ligrecextra; PMID 32196115, 25383667, 31955848
7. Itgb6 (Integrin beta-6): listed by OmniPath ligrecextra; PMID 25383667, 31955848, 11821050
8. Tgfbr1 (TGF-beta receptor type-1): listed by OmniPath ligrecextra; stimulation; PMID 11850637, 12060054, 21423151, 12607775, 10187774, 18243111, 7852346
9. Tgfbr2 (TGF-beta receptor type-2): listed by OmniPath ligrecextra; stimulation; PMID 8106553, 11850637, 17145710, 9872992, 21071413, 21423151, 12729750, 11382746, 16446785, 29170498, 15017149, 7852346, 7878020, 18243111, 18988627, 23180781, 11157754, 23331499